Isoamyl acetate (cpd09068) in ModelSEED biochemistry

formula C7H14O2, charge 0, mass 130.0; SMILES CC(=O)OCCC(C)C; InChIKey MLFHJEHSLIIPHL-UHFFFAOYSA-N

Synonyms: 3-methyl-1-butanol acetate; 3-methyl-1-butyl acetate; 3-methyl-but-1-yl acetate; 3-methylbutyl acetate; 3-methylbutyl ethanoate; CH3C(O)O(CH2)2CH(CH3)2; Isoamylacetat; Isoamylazetat

KEGG C12296; MetaCyc CPD-19626; ChEBI 31725; BiGG iamac

Formed in:
- Isoamyl acetate [inside] <=> Isoamyl acetate [outside] (rxn13315)
- Acetyl-CoA + Isoamyl alcohol <=> CoA + Isoamyl acetate (rxn13368)
Consumed in:
- H2O + Isoamyl acetate => Acetate + H+ + Isoamyl alcohol (rxn13215, EC 3.1.1.M7)